MNXR168908: reaction in the MetaNetX namespace

Reaction: reduced [NADPH--hemoprotein reductase] (MNXM1090405) + O2 (MNXM735438) + 1alpha-hydroxyvitamin D2 (MNXM737526) = oxidized [NADPH--hemoprotein reductase] (MNXM1090406) + 1alpha,25-dihydroxyvitamin D2 (MNXM737660) + H2O (WATER)
Not balanced or not checked.
Compounds:
- reduced [NADPH--hemoprotein reductase] (MNXM1090405; rheaG:11964)
- O2 (MNXM735438; chebi:15379), O2, charge 0, SMILES O=O
- 1alpha-hydroxyvitamin D2 (MNXM737526; chebi:4712), C28H44O2, charge 0, SMILES C=C1/C(=C\C=C2/CCC[C@]3(C)[C@@H]([C@H](C)/C=C/[C@H](C)C(C)C)CC[C@@H]23)C[C@@H](O)C[C@@H]1O
- oxidized [NADPH--hemoprotein reductase] (MNXM1090406; rheaG:11965)
- 1alpha,25-dihydroxyvitamin D2 (MNXM737660; chebi:86320), C28H44O3, charge 0, SMILES C=C1/C(=C\C=C2/CCC[C@]3(C)[C@@H]([C@H](C)/C=C/[C@H](C)C(C)(C)O)CC[C@@H]23)C[C@@H](O)C[C@@H]1O
- H2O (WATER; mnx:WATER), H2O, charge 0, SMILES [H]O[H]

The same reaction in each source database:
- Rhea 46584: 1alpha-hydroxyvitamin D2 + reduced [NADPH--hemoprotein reductase] + O2 = 1alpha,25-dihydroxyvitamin D2 + oxidized [NADPH--hemoprotein reductase] + H2O + H(+)
